# DALR anticodon-binding domain-containing protein 3
KEGG ortholog K24973
Symbol: DALRD3

[Diseases]
- Early infantile epileptic encephalopathy (H00606)

[Functional classification]
- KEGG Orthology (KO) > Brite Hierarchies > Protein families: genetic information processing > Transfer RNA biogenesis
- Transfer RNA biogenesis > Eukaryotic type > tRNA modification factors > Other tRNA modification factors

[Genes in model organisms]
- Homo sapiens (human): DALRD3
- Mus musculus (house mouse): Dalrd3
- Drosophila melanogaster (fruit fly): CG8097
- Rattus norvegicus (rat): Dalrd3
- Danio rerio (zebrafish): dalrd3

[References]
- Lentini JM et al. DALRD3 encodes a protein mutated in epileptic encephalopathy that targets arginine tRNAs for 3-methylcytosine modification. Nat Commun 11:2510 (2020) PMID:32427860
